NrdR regulon
Pseudoalteromonas atlantica T6c, RegPrecise 3

Biological process: Deoxyribonucleotide biosynthesis
Effector: Deoxyribonucleotides
Regulator family: NrdR
Regulator locus tag: Patl_1310
Regulog: NrdR - Alteromonadales
Regulator type: Transcription factor
Regulation mode: repressor
Size: 3 genes in 1 operons
Method: comparative genomics reconstruction; positions are relative to the first gene's start codon

Regulated operons:
Operon nrdA-nrdB-yfaE
  Sites: ACACTATATATCGTGA at -344 (score 5.2); CCTCATTATCTTGTGT at -145 (score 5)
  nrdA (Patl_2473): Ribonucleotide reductase of class Ia (aerobic), alpha subunit (EC 1.17.4.1)
  nrdB (Patl_2474): Ribonucleotide reductase of class Ia (aerobic), beta subunit (EC 1.17.4.1)
  yfaE (Patl_2475): Ferredoxin
